RHEA:66444: hexan-3-one + NADP(+) = (E)-4-hexen-3-one + NADPH + H(+)

Left side:
- hexan-3-one [3-hexanone]: CHEBI:89891; formula C6H12O, charge 0; SMILES CCCC(=O)CC
- NADP(+) [NADP(3−)]: CHEBI:58349; formula C21H25N7O17P3, charge -3; SMILES NC(=O)c1ccc[n+]([C@@H]2O[C@H](COP(=O)([O-])OP(=O)([O-])OC[C@H]3O[C@@H](n4cnc5c(N)ncnc54)[C@H](OP(=O)([O-])[O-])[C@@H]3O)[C@@H](O)[C@H]2O)c1
Right side:
- (E)-4-hexen-3-one: CHEBI:183229; formula C6H10O, charge 0; SMILES C/C=C/C(=O)CC
- NADPH [NADPH(4−)]: CHEBI:57783; formula C21H26N7O17P3, charge -4; SMILES NC(=O)C1=CN([C@@H]2O[C@H](COP(=O)([O-])OP(=O)([O-])OC[C@H]3O[C@@H](n4cnc5c(N)ncnc54)[C@H](OP(=O)([O-])[O-])[C@@H]3O)[C@@H](O)[C@H]2O)C=CC1
- H(+) [hydron]: CHEBI:15378; formula H, charge 1; SMILES [H+]
Reaction SMILES (left to right): CCCC(=O)CC.NC(=O)C1=CC=C[N+]([C@@H]2O[C@H](COP(=O)([O-])OP(=O)([O-])OC[C@H]3O[C@@H](N4C=NC5=C4N=CN=C5N)[C@H](OP(=O)([O-])[O-])[C@@H]3O)[C@@H](O)[C@H]2O)=C1>>C/C=C/C(=O)CC.NC(=O)C1=CN([C@@H]2O[C@H](COP(=O)([O-])OP(=O)([O-])OC[C@H]3O[C@@H](N4C=NC5=C4N=CN=C5N)[C@H](OP(=O)([O-])[O-])[C@@H]3O)[C@@H](O)[C@H]2O)C=CC1.[H+]
Status: approved, chemically balanced.
Cross-references: MetaCyc RXN-12296

Enzymes curated in Swiss-Prot (2 proteins, 2 organisms):
- Arabidopsis thaliana (Mouse-ear cress): AOR, NADPH-dependent alkenal/one oxidoreductase, chloroplastic (Q9ZUC1; physiological direction right-to-left; experimental; PMID:21169366)
- Cucumis sativus (Cucumber): ChlAOR, NADPH-dependent alkenal/one oxidoreductase, chloroplastic (A0A0A0KTQ0; physiological direction right-to-left; experimental; PMID:21169366)

Literature: PMID:21169366
